LMBRD1
Organism: Homo sapiens
Identifier: Q9NUN5
Protein name: Lysosomal cobalamin transport escort protein LMBD1

Regulation collected from pathway and interaction resources:
1. MYC (Myc proto-oncogene protein) inhibits LMBRD1 [SPIKE; PMID 17093053]
2. Binding partners, no direction known: ABCD4 [HINT, IntAct; PMID 27456980, 28572511]

Intercellular roles and location: cell surface, intracellular, plasma membrane, transmembrane